A KEGG ortholog group

Name of this ortholog: rhomboid protease YdcA
KEGG ortholog K28166
Symbol: ydcA
EC: 3.4.21.-

Genes in model organisms
  Bacillus subtilis subsp. subtilis 168: ydcA
